Pathway figure: Inhibition of the Adenosine Pathway to Potentiate Cancer Immunotherapy: Potential for Combinatorial Approaches
Paper: Inhibition of the Adenosine Pathway to Potentiate Cancer Immunotherapy: Potential for Combinatorial Approaches. Elizabeth A. Thompson, et al. Annu Rev Med. ;72:331-348. PMC8074264, F1
Automatic matches of the figure's words to Homo sapiens gene names (unchecked): ACSM3, AHCY, ENTPD1, NT5E, ATP8A2, REG3A, ASAP2, MRPS30, PAPOLA, PDAP1, TUSC2, ASAP1, APRT, MFAP1, CD38, ALPP, ATHS, SLPI, CCL27, ATRNL1, PDLIM3, NAT10, ASRGL1, WDTC1, ADORA2A, TBX1

Caption: Adenosine production and signaling. Extracellular adenosine is generated in a stepwise process via multiple molecules. CD39 dephosphorylates ATP into AMP, which is then converted into adenosine via CD73. AMP can also be generated via sequential action of CD38 and CD203a. Alternative sources of extracellular adenosine production include alkaline phosphatase (ALP) and prostatic acid peptidase (PAP). Intracellular adenosine is regulated by the balance of the activity of adenosine kinase (AK) and cyto-5′NT/intracellular CD73 or the direct metabolism of S-adenosylhomocysteine (SAH) by the enzyme S-adenosyl-homocysteine hydrolase (SAHH). Adenosine is transported into and out of the cell by equilibrative nucleoside transporters (ENTs) and signals predominantly via A2aR and A2bR on cells within the tumor microenvironment. Other abbreviations: CAF, cancer-associated fibroblast; DC, dendritic cell; MDSC, myeloid-derived suppressor cell; NK, natural killer.
